MNXR171412: phenylacetate carboxy-lyase

Reaction: CO2 + toluene = H(+) + 2-phenylacetate
Mass and charge balanced.
Compounds:
- CO2 (MNXM13; chebi:16526), CO2, charge 0, SMILES O=C=O
- toluene (MNXM889; chebi:17578), C7H8, charge 0, SMILES CC1=CC=CC=C1
- H(+) (MNXM1; mnx:PROTON), H, charge 1, SMILES [H+]
- 2-phenylacetate (MNXM737265; chebi:18401), C8H7O2, charge -1, SMILES O=C([O-])CC1=CC=CC=C1
EC numbers: 4.1.1.119 (phenylacetate decarboxylase)

The same reaction in each source database:
- KEGG R12504 (phenylacetate carboxy-lyase): Phenylacetic acid <=> Toluene + CO2
- MetaCyc RXN-20391: phenylacetate + H+ => toluene + CO2
- Rhea 59976: 2-phenylacetate + H(+) = toluene + CO2
